Caption: Negative impact of phytohormones upon plant defenses against viruses. Aux and SA have an antagonistic relationship. Movement of several types of viruses is dependent upon Auxin response factors (ARFs), e.g., TMV. Similarly, Et and SA show antagonism and are actively involved in CaMV symptom development. TMVcg also antagonizes the pathway downstream of SA signaling and is involved in symptom development on Cauliflower mosaic virus (CaMV) infection, systemic movement of TMVcg, and infection establishment. JA and ABA show multiple characteristics regarding plant defenses. For example, at earliest of the virus infection, JA supports plant defense systems, but once the infection is established solely and gets matured, JA production turns towards the favor of virus. ABA antagonizes with the SA pathway leading towards the reduction in resistance at local sites of infection.
Paper: Plant defense against virus diseases; growth hormones in highlights. Waqar Islam, et al. Plant Signal Behav. 2019;14(6):1596719. PMC6546145, F3
Pathway figure: Negative impact of phytohormones upon plant defenses against viruses
